Relations of Homo sapiens ASMTL-AS1 in Comparative Toxicogenomics Database, through Pathway Commons
This database curates links between chemicals and genes. Its gene-to-gene pairs are inferred by rule, often only because both genes are linked to the same chemical, so the cited papers may not show a direct effect.

ASMTL-AS1 has its expression controlled by INS [PMID 28628672].
ASMTL-AS1 is affected by 3-isobutyl-1-methyl-7H-xanthine [PMID 28628672]; 4,4'-sulfonyldiphenol [PMID 28628672]; bisphenol F [PMID 28628672]; dexamethasone [PMID 28628672]; gold molecular entity [PMID 34973136]; indometacin [PMID 28628672]; methylmercury chloride [PMID 28001369]; sodium arsenite [PMID 34032870]; ursolic acid [PMID 37300450]; valproic acid [PMID 29154799].